Published model iRS1597: Nicotinate and nicotinamide metabolism
Organism: Arabidopsis thaliana
8 reactions and 10 genes.
The model file names no subsystems; reactions are grouped by the subsystem or pathway that their identifiers have in BiGG, VMH, KEGG or MetaCyc, so a group may be only a fragment of its pathway.

reaction | equation | compartment | EC | gene rule | PMID
NAD+ phosphohydrolase | H2O + NAD+ → AMP + 2 H+ + Nicotinamide D-ribonucleotide | cytoplasm | - | - | -
Nicotinamide ribonucleotide phosphohydrolase | H2O + Nicotinamide D-ribonucleotide → Orthophosphate + N-Ribosylnicotinamide | cytoplasm | - | AT1G72880 and AT4G14930 | -
Deamido-NAD+:L-glutamine amido-ligase (AMP-forming) | NAD+ + Diphosphate + AMP + L-Glutamate + 2 H+ → H2O + ATP + L-Glutamine + Deamino-NAD+ | cytoplasm | - | AT1G55090 | -
L-aspartate:oxygen oxidoreductase | H2O2 + H+ + Iminoaspartate → Oxygen + L-Aspartate | cytoplasm | - | AO [AT5G14760] | -
Nicotinate D-ribonucleotide:pyrophosphate phosphoribosyltransferase | H+ + 5-Phospho-alpha-D-ribose 1-diphosphate + Nicotinate ⇌ Diphosphate + Nicotinate D-ribonucleotide | cytoplasm | - | NAPRT2 [AT2G23420] | -
Pyrazinamidase | H2O + Maleamate → NH3 + 3 H+ + Maleic acid | cytoplasm | - | ILR1 [AT3G02875] or ATCES1 [AT4G22330] or ILL1 [AT5G56650] | -
glycerone phosphate:iminosuccinate alkyltransferase (cyclizing) | Glycerone phosphate + Iminoaspartate → 2 H2O + Orthophosphate + Pyridine-2,3-dicarboxylate | cytoplasm | - | QS [AT5G50210] | -
Nicotinate-nucleotide:pyrophosphate phosphoribosyltransferase | 6 H+ + 5 5-Phospho-alpha-D-ribose 1-diphosphate + 3 Pyridine-2,3-dicarboxylate → 6 Diphosphate + 13 CO + 3 Nicotinate D-ribonucleotide | cytoplasm | - | QPT [AT2G01350] | -

Genes: AT1G55090, AO, NAPRT2, AT1G72880, AT4G14930, ILR1, ATCES1, ILL1, QS, QPT